Reaction: 5-methylphenazine-1-carboxylic acid betaine (MNXM10332) + NADH (MNXM10) + O2 (MNXM735438) = CO2 (MNXM13) + pyocyanin (MNXM732503) + NAD(+) (MNXM8) + H2O (WATER)
Not balanced or not checked.

The same reaction in each source database:
- ModelSEED: NADH + O2 + H+ + 5-methylphenazine-1-carboxylic acid betaine = H2O + NAD + CO2 + Pyocyanine

Names: pyocyanin synthesis; PYOs

Source identifiers: ModelSEED rxn13896
MetaNetX MNXR137808
